Ortholog: tetra-peptide repeat homeobox protein 1
KEGG ortholog K24905
Symbol: TPRX1

## Functional classification
KEGG Orthology (KO) > Brite Hierarchies > Protein families: genetic information processing > Transcription factors
Transcription factors > Eukaryotic type > Helix-turn-helix > Homeo domain Paired-related

## Genes in model organisms
Homo sapiens (human): TPRX1

## References
Booth HA and Holland PW. Annotation, nomenclature and evolution of four novel homeobox genes expressed in the human germ line. Gene 387:7-14 (2007) doi:10.1016/j.gene.2006.07.034
